Caspase9 activation signaling ( Fas signaling pathway )

Organism: Homo sapiens
Source: INOH (Pathway Commons 12) P60; GO: obsolete activation of cysteine-type endopeptidase activity involved in apoptotic process (GO:0006919)

PMID: 16200196

Steps in order:

1. Binding
Equation: 7 Apaf-1 + Cytochrome C → Cytochrome C:Apaf-1
Takes place in: cytosol
Where:
  Apaf-1: any of APAF1
  Cytochrome C: any of CYCS
  Cytochrome C:Apaf-1 = complex of 7 Cytochrome C, 7 Apaf-1
PMID: 16200196
Followed by: step 2

2. Binding
Equation: Cytochrome C:Apaf-1 + Procaspase9 (CASP9) → Apoptosome
Takes place in: cytosol
Where:
  Apoptosome = complex of Cytochrome C:Apaf-1, Procaspase9 (CASP9)
PMID: 16200196
Followed by: step 3

3. Cleavage
Equation: Procaspase9 (CASP9) → caspase9 caspase domain + Caspase9 prodomain (CASP9)
Takes place in: cytosol
Where:
  caspase9 caspase domain = complex of p10 (CASP9), p20 (CASP9)
PMID: 16200196
Followed by: step 4

4. Binding
Equation: caspase9 caspase domain + caspase9 caspase domain → Caspase9
Takes place in: cytosol
Where:
  Caspase9 = complex of caspase9 caspase domain, caspase9 caspase domain
PMID: 16200196

Genes (3): APAF1, CASP9, CYCS